Overall depiction of the TRAF6-mediated signaling pathways
Mechanism by which TRAF6 Participates in the Immune Regulation of Autoimmune Diseases and Cancer. Jingjing Wang, et al. Biomed Res Int. 2020;2020:4607197. PMC7714562, F3

Overall depiction of the TRAF6-mediated signaling pathways. TRAF6 has been identified as a downstream adaptor of multiple receptor families with immunoregulatory functions, including members of the TNFR superfamily, the TLR family, IL-17R, and TCR. These receptors activate TRAF6 by binding directly to TRAF6 or by linking to an intermediate protein. TRAF6 catalyzes the K-63 polyubiquitination of TAK1 by means of Ubc13 and Uev1a. TAK1 forms a complex with TAB1 and TAB2 or TAB3, which phosphorylates and fully activates TAK1. Subsequently, IκB can be phosphorylated and degraded by the activation of the IKK complex, activating NF-κB. However, it can also activate the MAPK pathway, including the ERK pathway, the JNK pathway, and the p38 pathway. In addition, TRAF6 may also directly activate the PI3K and IRF pathways. In this process, TRAF6 conjugates K63-linked polyubiquitin chains (Ub K63) (e.g., IKKβ, TAK1, IRAK, and TRAF6) and K48-linked polyubiquitin chains (Ub K48) (e.g., IκB) to transduce the signal.

Candidate Homo sapiens genes, from OCR of the figure and alias matching: TRAF6, MALT1, SRC, TLR8, TLR9, TLR7, TLR4, TLR3, CBL, TRAF3, IRAK4, MYD88, TAB2, TAB3, TAB1, IRF7
Candidate Mus musculus genes, from OCR of the figure and alias matching: Act1, Traf6, Malt1, Src, Tlr8, Tlr9, Tlr7, Tlr4, Tlr3, Cbl, Traf3, Irak4, Myd88, Tab2, Tab3, Tab1, Irf7
